Pathway figure: Hydrocarbon biosynthesis is encoded in all sequenced cyanobacteria
Paper: Hydrocarbons Are Essential for Optimal Cell Size, Division, and Growth of Cyanobacteria. David J. Lea-Smith, et al. Plant Physiol. 2016 Nov;172(3):1928-1940. PMC5100757, F1
Candidate Homo sapiens genes, from OCR of the figure and alias matching: CYTL1, NDUFAB1, PLAC8

Caption: Hydrocarbon biosynthesis is encoded in all sequenced cyanobacteria. Detailed are the two hydrocarbon biosynthetic pathways, indicated in blue and red, respectively, in cyanobacteria. The number of species encoding the enzymes in each pathway is indicated.
